MNXR135956: Phospholipase A1 (phosphatidylglycerol, n-C16:0) (periplasm)

Reaction: hexadecanoate (MNXM108) + 2-Acyl-sn-glycero-3-phosphoglycerol hexadecanoyl (MNXM146342) = Phosphatidylglycerol dihexadecanoyl (MNXM734043) + H2O (WATER)
Not balanced or not checked.
EC numbers: 3.1.1.32 (phospholipase A1)

The same reaction in each source database:
- ModelSEED rxn09140 (Phospholipase A1 (phosphatidylglycerol, n-C16:0) (periplasm); PLIPA1G160pp; Phospholipase A1 (phosphatidylglycerol, n-C16:0)): H2O + Phosphatidylglycerol dihexadecanoyl = H+ + Palmitate + 2-Acyl-sn-glycero-3-phosphoglycerol hexadecanoyl
